Reaction: L-proline (MNXM114) + ATP (MNXM3) + a tRNAPro (MNXM90667) = diphosphate (MNXM11) + AMP (MNXM728294) + L-Prolyl-tRNA(Pro) (MNXM732983)
Not balanced or not checked.

The same reaction in each source database:
- SABIO-RK: ATP + L-Proline + tRNA(Pro) = Diphosphate + AMP + L-Prolyl-tRNA(Pro)

Names: proline--tRNA ligase
EC numbers: 6.1.1.15 (proline--tRNA ligase)
Source identifiers: SABIO-RK 404
MetaNetX MNXR146136
